Possible Homo sapiens genes, matched automatically to the figure's text: NACA2, STIM1, ORAI1, MCU, SMDT1

Caption: Calcium transporters in Pancreatic ductal adenocarcinoma (PDAC). Channels, pumps, exchangers are depicted in regards to their localization. Plasma membrane: Transient receptor potential channels (TRPs), The sodium-calcium exchanger (NCX), Calcium release-activated calcium channel protein 1 (Orai1), Plasma membrane Ca2+ ATPase pump (PMCA). Mitochondria: Mitochondrial calcium uniporter (MCU), Mitochondrial sodium-calcium exchanger (NCLX). Endoplasmic reticulum: Sarco-Endoplasmic Reticulum Calcium ATPase pump (SERCA), Inositol trisphosphate receptor (IP3R). Golgi apparatus: secretory pathway calcium ATPase pump (SPCA). Regulatory elements: Stromal interaction molecule 1 (STIM1), Single-Pass Membrane Protein with Aspartate Rich Tail 1 (SMDT1) MCU subunit. Created using BioRender.com source, accessed on 8 March 2021.
Paper: Ca2+ Signaling and Its Potential Targeting in Pancreatic Ductal Carcinoma. Louay Bettaieb, et al. Cancers (Basel). 2021 Jun;13(12):3085. PMC8235326, F1
Pathway figure: Ca2+ Signaling and Its Potential Targeting in Pancreatic Ductal Carcinoma
